SynGO synapse annotation of Nbea
GO-CAM causal activity model. Organism: Rattus norvegicus.
Rationale: Neurobeachin is a peripheral membrane-associated protein. It is found in a subpopulation of synapses, where it is concentrated at the postsynaptic plasma membrane. Fig. 8C shows an example of the association with the postsynaptic membrane of a GABAergic synapse. 19/01/2021 Dnyanada: Author's attempt at verifying the specificity of the anti-Neurobeachin antibody. "To determine the tissue specificity of neurobeachin at the protein level, a Western blot of homogenates from various mouse tissues was probed with an affinity-purified antibody that had been raised against recombinant neurobeachin region B (Fig. 5B). A strong protein band of molecular size far above the 206 kDa standard was detectable only in brain lysates, with similar intensities in forebrain, cerebellum, and brainstem; a very faint band was seen in stomach. This band could be specifically immunoprecipitated from brain lysate, and its labelling is blocked by preincubation of the antibody with neurobeachin region B but not by BGL region B (data not shown).". Experimental description: P. 8559: "Figure 8. Pre-embedding immunogold electron microscopy of neurobeachin-positive endomembranes in rat cerebellar neurons."

Annotated activities:
1. activity of Nbea [PMID 11102458]
   occurs in: extrinsic component of postsynaptic membrane (part of cerebellar Golgi cell to granule cell synapse) [PMID 11102458]

2. activity of Nbea [PMID 11102458]
   occurs in: extrinsic component of postsynaptic membrane (part of GABA-ergic synapse (part of cerebellum)) [PMID 11102458]

Gene products: Nbea